A KEGG ortholog group

The ortholog described above: conserved protein with predicted RNA binding PUA domain
KEGG ortholog K07398
